YPEL4 (Homo sapiens): relations recorded in Comparative Toxicogenomics Database

YPEL4 is affected by N(alpha)-methyl-L-tryptophan [PMID 31054353]; S-(1,2-dichlorovinyl)-L-cysteine [PMID 35811015]; acrylamide [PMID 32763439]; aflatoxin B1 [PMID 27153756]; all-trans-retinoic acid [PMID 23724009]; benzo[a]pyrene [PMID 27901495, 32234424]; lipopolysaccharide [PMID 35811015]; propanal [PMID 26079696]; protein kinase inhibitor [PMID 28003376]; triclosan [PMID 30510588]; tunicamycin [PMID 22378314]; valproic acid [PMID 29154799]; vorinostat [PMID 27188386].